L-Lysyl-tRNA (cpd01326) in ModelSEED biochemistry

formula C21H37N2O17P2R3, charge 0, mass 146.0

Synonyms: L-Lysyl-tRNA(Lys); L-lysyl-tRNA(Lys)

KEGG C01931; BiGG lystrna

Formed in:
- ATP + L-Lysine + tRNA(Lys) <=> PPi + AMP + L-Lysyl-tRNA (rxn06442, EC 6.1.1.6)
Consumed in:
- L-Lysyl-tRNA + Phosphatidylglycerol <=> tRNA + 3-Phosphatidyl-1'-(3'-O-L-lysyl)glycerol (rxn06481, EC 2.3.2.3)
- 4.2 ATP + 0.05 L-Lysyl-tRNA + 0.13 L-Alanyl-tRNA + 0.07 L-Leucyl-tRNA + 0.03 L-Arginyl-tRNA + 0.04 Gln-tRNA(Gln) + 0.2 Glycyl-tRNA(Gly) + 0.02 L-Methionyl-tRNA + 0.04 L-Seryl-tRNA(Ser) + 0.08 L-Valyl-tRNA(Val) + 0.04 L-Prolyl-tRNA(Pro) + 0.02 L-Tyrosyl-tRNA(Tyr) + 0.04 L-Aspartyl-tRNA(Asp) + 0.04 L-Glutamyl-tRNA-Glu + 0.01 L-Histidyl-tRNA(His) + 0.05 L-Threonyl-tRNA(Thr) + 0.02 L-Cysteinyl-tRNA(Cys) + 0.05 L-Isoleucyl-tRNA(Ile) + 0.04 Asn-tRNA(Asn) + 0.02 L-Phenylalanyl-tRNA(Phe) + 0.01 L-Tryptophanyl-tRNA(Trp) <=> 4.2 ADP + 4.2 Phosphate + 0.0988 Protein + 0.02 tRNA(Tyr) + 0.13 tRNA(Ala) + 0.03 tRNA(Arg) + 0.04 tRNA(Asn) + 0.04 tRNA(Asp) + 0.02 tRNA(Cys) + 0.04 tRNA(Gln) + 0.04 tRNA-Glu + 0.2 tRNA(Gly) + 0.01 tRNA(His) + 0.05 tRNA(Ile) + 0.07 tRNA(Leu) + 0.05 tRNA(Lys) + 0.02 tRNA(Met) + 0.02 tRNA(Phe) + 0.04 tRNA(Pro) + 0.04 tRNA(Ser) + 0.05 tRNA(Thr) + 0.01 tRNA(Trp) + 0.08 tRNA(Val) (rxn12192)
- L-Lysyl-tRNA <=> tRNA(Lys) + L-Lysine_biomass (rxn31127)
- L-Lysyl-tRNA <=> tRNA(Lys) + C00047_biomass (rxn31620)
- L-Lysyl-tRNA + Phosphatidylglycerol <=> tRNA(Lys) + 3-Phosphatidyl-1'-(3'-O-L-lysyl)glycerol (rxn39422)